ACP1
Organism: Homo sapiens
Modification: dephosphorylation
Protein name: Low molecular weight phosphotyrosine protein phosphatase

Substrates and sites (the sources may list a subunit or partner of the modifying enzyme):
AKT1: Ser473 [SIGNOR; PMID 17353188]
AKT2: Ser474 [SIGNOR; PMID 17353188]
AKT3: Ser472 [SIGNOR; PMID 17353188]
EPHA2: Tyr575 [SIGNOR; PMID 21538645]; Tyr588 [SIGNOR; PMID 21538645]; Tyr594 [SIGNOR; PMID 21538645]; Tyr772 [SIGNOR; PMID 21538645]; Tyr960 [SIGNOR; PMID 21538645]
PDGFRB: Tyr857 [DEPOD, SIGNOR; PMID 12149261]
ZAP70: Tyr292 [DEPOD, HPRD; PMID 11976341]